# bromodomain containing 9
Class: enzyme
Family: Bromodomain kinase (BRDK) family
Genes: human BRD9; mouse Brd9; rat Brd9

Ligands:
- BI-7273 (inhibitor, inhibition, selective; pIC50 7.7; human; PMID 26914985)
- BI-9564 (inhibitor, inhibition; pKd 7.8; human)
- I-BRD9 (inhibitor, binding, selective; pIC50 7.1; human; PMID 25856009)
- LP99 (inhibitor, inhibition, selective; pKd 7.0; human; PMID 25864491)
- TP-472 (inhibitor, inhibition, selective; pIC50 7.5; human)
- compound 50 [PMID: 24313754] (inhibitor, inhibition; pIC50 6.5; human; PMID 24313754)
- AMPTX1 (binding; human; Molecular glue degrader; PMID 41145412)
- AMX-883 (binding; human; Molecular glue degrader)
- dBRD9 (binding; pIC50 7.0; human; PMID 28418626)
- dBRD9-A (binding; pIC50 7.1; human; PMID 30431433)